Ferrous Compounds
Gallus gallus, Comparative Toxicogenomics Database, MeSH D005296

Effects on cell and tissue processes:
- Enalapril inhibits the reaction [Ferrous Compounds results in increased cell death], in Telencephalon, Neurons, Cells, Cultured (PMID 10408248)
- Ferrous Compounds results in increased cell death, in Telencephalon, Neurons, Cells, Cultured (PMID 10408248)
- moexipril inhibits the reaction [Ferrous Compounds results in increased cell death], in Telencephalon, Neurons, Cells, Cultured (PMID 10408248)
- Enalapril inhibits the reaction [Ferrous Compounds results in increased response to oxidative stress], in Telencephalon, Neurons, Cells, Cultured (PMID 10408248)
- Ferrous Compounds results in increased response to oxidative stress, in Telencephalon, Neurons, Cells, Cultured (PMID 10408248)
- moexipril inhibits the reaction [Ferrous Compounds results in increased response to oxidative stress], in Telencephalon, Neurons, Cells, Cultured (PMID 10408248)
